The substrate-specific S components of the ECF transporters

Organism: Bacillus subtilis 168
Source: SubtiWiki functional category

Genes and their functions:
- panU (BSU_10370): uptake of pantothenate
   product: S protein of pantothenate ECF transporter
   reaction: uptake of pantothenate [PMID 39194188]
   localization: membrane associated [PMID 18763711]
- ribU (BSU_23050): riboflavin uptake
   product: S protein of riboflavin ECF transporter
   localization: cell membrane (according to UniProt)
- thiT (BSU_30990): thiamine uptake
   product: S protein of thiamine ECF transporter
   localization: membrane [PMID 18763711]
- trpP (BSU_10010): tryptophan uptake
   product: S protein of tryptophan ECF transporter
   localization: cell membrane (according to UniProt)
- ypdP (BSU_21980): queuosine precursor uptake
   product: S protein of queuosine precursor ECF transporter
   reaction: uptake of 7-cyano-7-deazaguanine [PMID 28208705]
   localization: cell membrane (according to UniProt)
- yuiG (BSU_32030): unknown
   product: putative S protein of an ECF transporter
   localization: membrane [PMID 18763711]

Parent categories: Cellular processes > Transporters > ECF transporter
